Left side:
- 2 x (E)-prop-1-en-1-SO-peroxol: CHEBI:183057; formula C3H6OS, charge 0; SMILES C/C=C/SO
Right side:
- thiosulfinate: CHEBI:183507; formula C6H10OS2, charge 0; SMILES C/C=C/SS(=O)/C=C/C
- H2O [water]: CHEBI:15377; formula H2O, charge 0; SMILES O
Reaction SMILES (left to right): C/C=C/SO.C/C=C/SO>>C/C=C/SS(=O)/C=C/C.[H]O[H]
Status: approved, chemically balanced.

Literature: PMID:12384686, PMID:18583530

These participants make up RHEA:69352: 2 (E)-prop-1-en-1-SO-peroxol = thiosulfinate + H2O
Cross-references: MetaCyc RXN-8912
Comment: This reaction can occur spontaneously.
